Automatic matches of the figure's words to Homo sapiens gene names (unchecked): CD14, TLR4, MYD88, TLR9, FOXJ1, TNF

Caption: Pattern recognition receptors on ependymal cells are involved in inflammatory signaling The TLR4/MyD88/NF-κB signaling pathway induces the release of inflammatory cytokines like IL-1β and TNF-α, while promoting phagocytic apoptosis. This mediates persistent brain inflammation and neurological tissue damage. Activation of NF-κB and pro-inflammatory mediators facilitates macrophage recruitment and inhibits ependymal ciliogenesis. NF-κB-independent IKK2 can stabilize Foxj1, while some viruses such as HSV-1 and growth factors can inhibit IKK, which in turn strongly induces Foxj1 degradation and subsequently leads to hydrocephalus. Besides, unmethylated CpG in bacteria relies on TLR9 signaling to mediate damage and induce ependymal destruction. LPS: lipopolysaccharide; TLR: toll-like receptor; PACAP: Pituitary adenylate cyclase-activating polypeptide; NF-κB: nuclear factor kappa B; IKK: inhibitor of kappa B kinase
Paper: Ependymal cells: roles in central nervous system infections and therapeutic application. Shiqi Xie, et al. J Neuroinflammation. 2024;21(NA). PMC11465851, F3
Pathway figure: Pattern recognition receptors on ependymal cells are involved in inflammatory signaling The TLR4/MyD88/NFKB signaling pathway induces the release of inflammatory cytokines like IL-1B and TNFA, while promoting phagocytic apoptosis
